Proposed metabolic pathway for C3 substrate oxidation in strain IT6
Verrucomicrobial methanotrophs grow on diverse C3 compounds and use a homolog of particulate methane monooxygenase to oxidize acetone. Samuel Imisi Awala, et al. ISME J. 2021 Dec;15(12):3636-3647. PMC8630023, F6

The methane monooxygenases (PMO1 and PMO2) are involved in the oxidation of methane and other SCA [] to their respective alcohols. The lanthanide-dependent methanol dehydrogenase (XoxF) is involved in the conversion of methanol to formaldehyde or formate. The XoxF or other alcohol dehydrogenases (e.g., the GMC oxidoreductase complex transported to the periplasm via the TAT system; GMC large subunit (GmcA) and small subunit (GmcB)) encoded by the strain might be involved in converting 2-propanol and 1,2-propanediol to acetone and acetol, respectively. The reduced quinones can provide the reducing equivalents for PMO2 and PMO3 from methanol oxidation and 2-propanol oxidation pathways. Acetone generated from 2-propanol is oxidized to acetol through the action of the PMO3. The acetol produced is oxidized to methylglyoxal by GMC oxidoreductase. Transport of methylglyoxal into the cytoplasm can occur via passive diffusion or possibly via a transporter. The glyoxalase (I and II) enzyme system convert methylglyoxal to lactate, further converted to pyruvate by lactate dehydrogenase. The pyruvate generated can be converted to PEP by PEP-synthase, an essential step in gluconeogenesis during growth on the C3 substrates. The alternative complex III (Comp ACIII) transfers electrons from reduced quinones via a cytochrome c (Cyt-c) to complex IV, thereby regenerating the quinone pool. The respiratory complexes translocate protons across the cellular membrane. Pyruvate enters the TCA cycle for ATP/NADH production and anabolic processes. For selected predicted reactions for C1 and C3 metabolism, the gene identifiers are shown in blue for genes in cluster IT6_09370-09425 and red for others. Black dashed arrows represent reactions for which the candidate enzyme was not confidently predicted.
